OptFlux repository model iMA871: Formation of unsaturated cytosolic fatty acids
Organism: an organism that the file does not name
9 reactions and 4 genes.

1. C190-CoA 9-desaturase (689), EC 1.14.19.1
   Oxygen_O2 + NADH_C21H29N7O14P2 + Nonadecanoyl-[acp]_C19H37OSR <-> 2 H2O_H2O + Nonadecenoyl-[acp]_C19H35OSR + NAD(+)_C21H27N7O14P2  (cytoplasm)
   Genes: g209875 or g195065

2. C190-CoA 12-desaturase (690), EC 1.14.19.3
   Oxygen_O2 + NADH_C21H29N7O14P2 + Nonadecenoyl-[acp]_C19H35OSR <-> 2 H2O_H2O + Nonadecadienoyl-[acp]_C19H33OSR + NAD(+)_C21H27N7O14P2  (cytoplasm)
   Genes: g209561 or g48908

3. stearoyl-CoA 12-desaturase (692), EC 1.14.19.3
   Oxygen_O2 + NADH_C21H29N7O14P2 + Octadecenoyl-[acp]_C18H33OSR <-> 2 H2O_H2O + Octadecadienoyl-[acp]_C18H31OSR + NAD(+)_C21H27N7O14P2  (cytoplasm)
   Genes: g209561 or g48908

4. stearoyl-CoA 15-desaturase (693)
   Octadecadienoyl-[acp]_C18H31OSR + Oxygen_O2 + NADH_C21H29N7O14P2 <-> 2 H2O_H2O + Octadecatrienoyl-[acp]_C18H29OSR + NAD(+)_C21H27N7O14P2  (cytoplasm)

5. stearoyl-CoA 9-desaturase (691), EC 1.14.19.1
   Oxygen_O2 + NADH_C21H29N7O14P2 + Octadecanoyl-[acp] <-> 2 H2O_H2O + NAD(+)_C21H27N7O14P2 + Octadecenoyl-[acp]_C18H33OSR  (cytoplasm)
   Genes: g209875 or g195065

6. C160-CoA 12-desaturase (696), EC 1.14.19.3
   Oxygen_O2 + NADH_C21H29N7O14P2 + Hexadecenoyl-[acp]_C16H29OSR <-> 2 H2O_H2O + Hexadecadienoyl-[acp]_C16H27OSR + NAD(+)_C21H27N7O14P2  (cytoplasm)
   Genes: g209561 or g48908

7. C160-CoA 9-desaturase (697), EC 1.14.19.1
   Oxygen_O2 + NADH_C21H29N7O14P2 + Tetradecanoyl-[acp] <-> 2 H2O_H2O + Tetradecenoyl-[acp]_C14H25OSR + NAD(+)_C21H27N7O14P2  (cytoplasm)
   Genes: g209875 or g195065

8. C170-CoA 9-desaturase (694)
   Oxygen_O2 + NADH_C21H29N7O14P2 + Heptadecanoyl-[acp]_C17H33OSR <-> 2 H2O_H2O + Heptadecenoyl-[acp]_C17H31OSR + NAD(+)_C21H27N7O14P2  (cytoplasm)

9. C160-CoA 9-desaturase (695), EC 1.14.19.1
   Hexadecanoyl-[acp] + Oxygen_O2 + NADH_C21H29N7O14P2 <-> 2 H2O_H2O + Hexadecenoyl-[acp]_C16H29OSR + NAD(+)_C21H27N7O14P2  (cytoplasm)
   Genes: g209875 or g195065